MNXR176290: toyocamycin nitrile hydratase

Reaction: sangivamycin + 2 NADP(+) = toyocamycin + 2 NADPH + H2O
Not balanced or not checked.
Compounds:
- sangivamycin (MNXM21691; chebi:85997), C12H15N5O5, charge 0, SMILES NC(=O)C1=CN([C@@H]2O[C@H](CO)[C@@H](O)[C@H]2O)C2=NC=NC(N)=C12
- NADP(+) (MNXM5; chebi:58349), C21H25N7O17P3, charge -3, SMILES NC(=O)C1=CC=C[N+]([C@@H]2O[C@H](COP(=O)([O-])OP(=O)([O-])OC[C@H]3O[C@@H](N4C=NC5=C4N=CN=C5N)[C@H](OP(=O)([O-])[O-])[C@@H]3O)[C@@H](O)[C@H]2O)=C1
- toyocamycin (MNXM727965; chebi:134606), C12H13N5O4, charge 0, SMILES N#CC1=CN([C@@H]2O[C@H](CO)[C@@H](O)[C@H]2O)C2=NC=NC(N)=C12
- NADPH (MNXM738702; chebi:57783), C21H26N7O17P3, charge -4, SMILES NC(=O)C1=CN([C@@H]2O[C@H](COP(=O)([O-])OP(=O)([O-])OC[C@H]3O[C@@H](N4C=NC5=C4N=CN=C5N)[C@H](OP(=O)([O-])[O-])[C@@H]3O)[C@@H](O)[C@H]2O)C=CC1
- H2O (WATER; mnx:WATER), H2O, charge 0, SMILES [H]O[H]
EC numbers: 4.2.1.-

The same reaction in each source database:
- ModelSEED rxn22479 (toyocamycin nitrile hydratase; RXN-12159.c): H2O + 2 NADPH + ahygroscopin-B = 2 NADP + 2 H+ + 7-deazaadenosine-7-carboxamide
